Causal activity model. Organism: Danio rerio.

1. activity of igf2bp2a [PMID 39722688]
   is causally upstream of or within blood vessel development [PMID 39722688]
2. activity of igf2bp2b [PMID 39722688]
   is causally upstream of or within blood vessel development [PMID 39722688]
3. activity of lgals8a [PMID 39722688]
   is causally upstream of or within blood vessel development [PMID 39722688]
4. activity of lgals8b [PMID 39722688]
   is causally upstream of or within blood vessel development [PMID 39722688]

Gene products: igf2bp2a, igf2bp2b, lgals8a, lgals8b

Model: Blood vessel development enabled by igf2bp2a, igf2bp2b, lgals8a, and lgals8b Drer